Adenylate cyclase type 2 (ADCY2, UniProt Q08462)

Organism: Homo sapiens
Cofactors: 2 Magnesium
EC: 4.6.1.1

Reactions it takes part in
Adenylate cyclase type 2 + Guanine nucleotide-binding protein alpha => Adenylate cyclase bound to G(s) subunit alpha

Function
This is a membrane-bound, calmodulin-insensitive adenylyl cyclase.